10-hydroxyoctadecanoate (cpd38346) in ModelSEED biochemistry

formula C18H35O3, charge -1; SMILES CCCCCCCCC(O)CCCCCCCCC(=O)[O-]; InChIKey PAZZVPKITDJCPV-UHFFFAOYSA-M

Synonyms: 10-OH-C18:0(1-); 10-hydroxyoctadecanoic acid(1-); 10-hydroxystearate; 10-hydroxystearic acid(1-)

ChEBI 143089

Formed in:
- H2O + 1-octadecanoyl-2-(10-hydroxyoctadecanoyl)-sn-glycero-3-phospho-L-serine => H+ + 10-hydroxyoctadecanoate + 1-octadecanoyl-sn-glycero-3-phosphoserine (rxn54653)
- H2O + 1-hexadecanoyl-2-(10-hydroxyoctadecanoyl)-sn-glycero-3-phospho-L-serine => H+ + 10-hydroxyoctadecanoate + 1-hexadecanoyl-sn-glycero-3-phospho-L-serine (rxn54654)